Pathway figure: Solving Glycosylation Disorders: Fundamental Approaches Reveal Complicated Pathways
Paper: Solving Glycosylation Disorders: Fundamental Approaches Reveal Complicated Pathways. Hudson H. Freeze, et al. Am J Hum Genet. 2014 Feb 6;94(2):161-175. PMC3928651, F2
Possible Homo sapiens genes, matched automatically to the figure's text: DPM3, DPM2, DPM1, KRTCAP2, DAD1, ALG10, MAGT1, TUSC3, DDOST, STT3B, STT3A, ALG8, ALG9, ALG12, ALG3, RFT1, ALG13, ALG1, GMPPB, GMPPA, MPI, PMM2

Caption: N-Linked Glycosylation Pathway Showing Activation of Precursor Molecules and Synthesis of Dolichol-P-P-GlcNAc2Man9Glc3 and Transfer to ProteinEarly steps in the N-linked pathway require conversion of the lipid molecule polyprenol to the oligosaccharide carrier molecule dolichol, which serves as a scaffold for LLO. Monosaccharides activated in the cytoplasm are used as substrates for several glycosyltransferases that extend the growing chain. Once dolichol-P-P-GlcNAc2Man5 is formed, it flips into the ER lumen and is further extended to the final product with Dol-P-Man and Dol-P-Glc as donors for different mannosyl- and glucosyl-transferases, respectively. The oligosaccharyltransferase complex then transfers the completed structure onto nascent polypeptides. The processing of N-glycans is not shown. Genetic defects within this pathway are shown by an X. This figure was adapted from Figure 42.1 in Essentials of Glycobiology, Second Edition from Cold Spring Harbor Laboratory Press and is used with permission.
